# Ranitidine Drug Metabolism Action Pathway (SMP0143299, PW144967)

Organism: Homo sapiens
Category: Metabolite Pathway / Drug Action

## Compounds and other labels in the diagram
Ranitidine